Reaction: D-proline (MNXM162989) + H(+) (MNXM1) + Reduced-PrdC-Proteins (MNXM744238) = Oxidized-PrdC-Proteins (MNXM744322) + 5-aminopentanoate (MNXM792)
Mass and charge balanced.
Compounds:
- D-proline (MNXM162989; chebi:57726), C5H9NO2, charge 0, SMILES O=C([O-])[C@H]1CCC[NH2+]1
- H(+) (MNXM1; mnx:PROTON), H, charge 1, SMILES [H+]
- Reduced-PrdC-Proteins (MNXM744238; seedM:cpd36449), C6H9N2O4SSe*4, charge -1, SMILES [*]N[C@@H](C[S-])C(=O)O[*][*]N[C@@H](C[SeH])C(=O)O[*]
- Oxidized-PrdC-Proteins (MNXM744322; seedM:cpd36931), C6H8N2O4SSe*4, charge 0, SMILES [*]N[C@H]1CS[Se]C[C@@H](C(=O)O[*])N[*][*]OC1=O
- 5-aminopentanoate (MNXM792; chebi:356010), C5H11NO2, charge 0, SMILES [NH3+]CCCCC(=O)[O-]

The same reaction in each source database:
- ModelSEED: 5-Aminopentanoate + Oxidized-PrdC-Proteins = D-Proline + Reduced-PrdC-Proteins

Names: D-proline reductase
EC numbers: 1.21.4.1 (D-proline reductase)
Source identifiers: ModelSEED rxn46383
MetaNetX MNXR186847
